hag
Bacillus subtilis 168, DBTBS 4.1

Genes
Genes Synonyms Direction Genome position Function COG ID
hag
- 3634987..3635901 COG1344N

Operon evidence: Northern blotting (1.0 kb transcript)
Reference: Mirel DB & Chamberlin MJ (1989), Horsburgh MJ, et al. (2001)

Promoters

Binding factor Regulation Location Absolute position Binding seq.(cis-element) Experimental evidence
CodY Negative +70:+129 3635865..3635924 CATATTCAGGGAGGAACAAAACAATGAGAATTAACCACAATATTGCAGCGCTTAACACAC Bergara F, et al. (2003): DB RG GS FT
SigD Promoter -40:+6 3635988..3636033 TTTTGTATTAACAAAATCAGAGACAATCCGATATTAATGATGTAGC Mirel DB & Chamberlin MJ (1989): PE DB NB
ScoC Negative -17:+1 3635992..3636009 AATCCGATATTAATGATG Kodgire P, et al. (2008): GS SDM
ScoC Negative +10:+24 3635878..3635892 AACCACAATATTGCA Kodgire P, et al. (2008): GS SDM

Terminator

Terminator sequence Absolute position Position from stop codon Free energy [kcal/mol] Downstream of
AAAAAGACCTTGGCGTTGCCAGGGTCTTTTAATTTAAATTT
     >>>>>>>>>   <<<<<<<<<
3634956..3634976
11..31
-16.9
hag
